Or6x1 (MGI:MGI:3030820)
GO-CAM causal activity model. Organism: Mus musculus.

Annotated activities:
- Or6x1 acts causally upstream of or within G protein-coupled receptor signaling pathway [PMID 14611657]
- Or6x1 acts causally upstream of or within sensory perception of smell [PMID 14611657]
- Or6x1 has olfactory receptor activity [PMID 14611657]
Other statements:
- Or6x1 (located in membrane) [PMID 14611657]